Thymol
Rattus norvegicus, Comparative Toxicogenomics Database, MeSH D013943

Thymol results in increased expression of mRNA:
- Bax (PMID 34171690)

Interactions in context:
- Thymol inhibits the reaction [imidacloprid results in increased expression of BAX mRNA] (PMID 34171690)
- Thymol inhibits the reaction [imidacloprid results in decreased expression of BCL2 mRNA] (PMID 34171690)
- Thymol inhibits the reaction [Isoproterenol results in decreased expression of BCL2L1 mRNA] (PMID 26996544)
- Thymol inhibits the reaction [imidacloprid results in increased expression of CASP3 mRNA] (PMID 34171690)
- Thymol inhibits the reaction [imidacloprid results in increased expression of CASP3 protein] (PMID 34171690)
- Thymol inhibits the reaction [Isoproterenol results in increased expression of CASP8 mRNA] (PMID 26996544)
- Thymol inhibits the reaction [Isoproterenol results in increased expression of CASP9 mRNA] (PMID 26996544)
- Thymol inhibits the reaction [imidacloprid results in decreased activity of CAT protein] (PMID 34171690)
- Thymol inhibits the reaction [Isoproterenol results in decreased activity of CAT protein] (PMID 26721194)
- Thymol inhibits the reaction [imidacloprid results in decreased expression of CYP11A1 mRNA] (PMID 34171690)
- Thymol inhibits the reaction [imidacloprid results in decreased expression of CYP17A1 mRNA] (PMID 34171690)
- Thymol inhibits the reaction [imidacloprid results in decreased expression of CYP19A1 mRNA] (PMID 34171690)
- Thymol inhibits the reaction [Isoproterenol results in increased expression of FAS mRNA] (PMID 26996544)
- Thymol inhibits the reaction [imidacloprid results in increased expression of FSHB protein] (PMID 34171690)
- Thymol results in increased activity of [GABRG2 binds to GABRA1 binds to GABRB2] (PMID 11399263)
- Thymol inhibits the reaction [imidacloprid results in decreased expression of HSD17B3 mRNA] (PMID 34171690)
- [Thymol co-treated with Fluorouracil] results in increased expression of IL10 protein (PMID 34665902)
- Thymol inhibits the reaction [Fluorouracil results in increased expression of IL6 protein] (PMID 34665902)
- Thymol inhibits the reaction [imidacloprid results in increased expression of LHB protein] (PMID 34171690)
- Thymol inhibits the reaction [Isoproterenol results in decreased activity of OGDH protein] (PMID 26721194)
- Thymol inhibits the reaction [imidacloprid results in decreased expression of PCNA protein] (PMID 34171690)
- Thymol inhibits the reaction [Fluorouracil results in increased expression of PTGS2 protein] (PMID 34665902)
- Thymol inhibits the reaction [Fluorouracil results in increased expression of RELA protein] (PMID 34665902)
- Thymol inhibits the reaction [imidacloprid results in decreased expression of STAR mRNA] (PMID 34171690)
- Thymol inhibits the reaction [Fluorouracil results in increased expression of TGFB1 mRNA] (PMID 34665902)
- Thymol inhibits the reaction [Fluorouracil results in increased expression of TGFB1 protein] (PMID 34665902)
- Thymol inhibits the reaction [Fluorouracil results in increased expression of TNF mRNA] (PMID 34665902)
- Thymol inhibits the reaction [Fluorouracil results in increased expression of TNF protein] (PMID 34665902)

Effects on cell and tissue processes:
- Thymol inhibits the reaction [Isoproterenol results in decreased ATP biosynthetic process], in Heart, Mitochondria (PMID 26721194)
- Thymol inhibits the reaction [Isoproterenol results in increased creatine kinase activity], in Serum (PMID 26721194)
- Thymol inhibits the reaction [[Fluorouracil results in increased detection of oxidative stress] which results in decreased abundance of Glutathione], in Intestines (PMID 34665902)
- Thymol inhibits the reaction [[Fluorouracil results in increased detection of oxidative stress] which results in increased abundance of Thiobarbituric Acid Reactive Substances], in Intestines (PMID 34665902)
- Thymol inhibits the reaction [[imidacloprid results in increased detection of oxidative stress] which results in increased abundance of Malondialdehyde], in Testis (PMID 34171690)
- Thymol inhibits the reaction [Fluorouracil affects drinking behavior] (PMID 34665902)
- Thymol inhibits the reaction [Isoproterenol results in decreased glutathione biosynthetic process], in Heart, Mitochondria (PMID 26721194)
- Thymol inhibits the reaction [Isoproterenol results in decreased glutathione biosynthetic process], in Heart (PMID 26996544)
- Thymol inhibits the reaction [[imidacloprid affects glutathione metabolic process] which results in decreased abundance of Glutathione], in Testis (PMID 34171690)
- Thymol inhibits the reaction [Isoproterenol results in decreased glutathione peroxidase activity], in Heart, Mitochondria (PMID 26721194)
- Thymol inhibits the reaction [Isoproterenol results in decreased glutathione peroxidase activity], in Heart (PMID 26996544)
- Thymol inhibits the reaction [Isoproterenol results in decreased isocitrate dehydrogenase [NAD(P)+] activity], in Heart, Mitochondria (PMID 26721194)
- Thymol inhibits the reaction [Isoproterenol results in increased lactate dehydrogenase activity], in Serum (PMID 26721194)
- Thymol inhibits the reaction [Isoproterenol results in decreased L-ascorbic acid biosynthetic process], in Heart (PMID 26996544)
- Thymol inhibits the reaction [Fluorouracil results in increased leukocyte migration involved in inflammatory response], in Intestines (PMID 34665902)
- Thymol inhibits the reaction [Isoproterenol results in increased lipid catabolic process], in Heart, Mitochondria (PMID 26721194)
- Thymol inhibits the reaction [Isoproterenol results in increased lipid catabolic process], in Heart, Myocardium (PMID 26996544)
- Thymol inhibits the reaction [[Flavin Mononucleotide co-treated with Sodium Chloride co-treated with Edetic Acid co-treated with ammonium ferrous sulfate co-treated with NADP metabolite co-treated with Enzymes and Coenzymes] results in increased lipid oxidation] (PMID 106178)
- Thymol inhibits the reaction [[[Flavin Mononucleotide co-treated with Sodium Chloride co-treated with Edetic Acid co-treated with ammonium ferrous sulfate co-treated with NADP metabolite co-treated with Enzymes and Coenzymes] results in increased lipid oxidation] which results in increased abundance of Malondialdehyde] (PMID 106178)
- Thymol inhibits the reaction [Isoproterenol results in decreased malate dehydrogenase activity], in Heart, Mitochondria (PMID 26721194)
- Thymol inhibits the reaction [Isoproterenol results in increased mitochondrion disassembly], in Heart, Mitochondria (PMID 26721194)
- Thymol inhibits the reaction [Isoproterenol results in decreased NADH dehydrogenase activity], in Heart, Mitochondria (PMID 26721194)
- Thymol inhibits the reaction [imidacloprid results in decreased sperm motility], in Epididymis (PMID 34171690)
- Thymol inhibits the reaction [imidacloprid results in decreased superoxide dismutase activity], in Testis (PMID 34171690)
- Thymol inhibits the reaction [Isoproterenol results in decreased superoxide dismutase activity], in Heart, Mitochondria (PMID 26721194)
- Thymol inhibits the reaction [[imidacloprid affects testosterone biosynthetic process] which results in decreased abundance of Testosterone], in Serum (PMID 34171690)
- Thymol inhibits the reaction [Isoproterenol results in increased triglyceride biosynthetic process], in Heart, Mitochondria (PMID 26721194)
- Thymol inhibits the reaction [Isoproterenol results in decreased vitamin E biosynthetic process], in Heart (PMID 26996544)
